L-threonine degradation via oxydo-reductase pathway in Burkholderia pseudomallei (strain K96243)

Class: Amino-acid degradation

Sub-pathway: glycine from L-threonine
Step 1 of 2: L-threonine 3-dehydrogenase, gene tdh (BPSS0006), UniProt Q63PD9, EC 1.1.1.103
  L-threonine + NAD(+) = (2S)-2-amino-3-oxobutanoate + NADH + H(+) [RHEA:13161]
  Cofactors: Zn(2+)
  Location: Cytoplasm
  Evidence for the pathway: by sequence model
